Reaction: D-alanine (MNXM1105731) + a GlcNAc-1,6-anhydro-MurNAc-tetrapeptide (MNXM16914) = a beta-D-GlcNAc-(1->4)-N-acetyl-1,6-anhydromuramoyl-pentapeptide (MNXM148264) + H2O (WATER)
Not balanced or not checked.

The same reaction in each source database:
- MetaCyc: a beta-D-GlcNAc-(1->4)-N-acetyl-1,6-anhydromuramoyl-pentapeptide + H2O => a GlcNAc-1,6-anhydro-MurNAc-tetrapeptide + D-alanine
- ModelSEED: H2O + GlcNAc-1-6-anhydro-MurNAc-pentapeptide = D-Alanine + CPD0-1176

Names: zinc D-Ala-D-Ala carboxypeptidase
EC numbers: 3.4.17.14 (zinc D-Ala-D-Ala carboxypeptidase)
Source identifiers: MetaCyc RXN-15275, ModelSEED rxn47485
MetaNetX MNXR119254
